Causal activity model. Organism: Mus musculus.

1. activity of Fabp1 [mutant phenotype: PMID 14534295]
   is causally upstream of or within step 2 (triglyceride metabolic process) [mutant phenotype: PMID 14534295]

2. triglyceride metabolic process
   occurs in: liver [PMID 14534295]
   48-h fasting

3. activity of Fabp1 [mutant phenotype: PMID 14534295]
   is causally upstream of or within step 4 (very-low-density lipoprotein particle clearance) [mutant phenotype: PMID 14534295]

4. very-low-density lipoprotein particle clearance
   occurs in: liver [PMID 14534295]

5. activity of Fabp1 [mutant phenotype: PMID 14534295]
   is causally upstream of or within step 6 (fatty acid oxidation) [mutant phenotype: PMID 14534295]

6. fatty acid oxidation
   input: 3-hydroxybutyrate [PMID 14534295]
   occurs in: serum [PMID 14534295]

7. activity of Fabp1 [mutant phenotype: PMID 14534295]
   is causally upstream of or within step 8 (long-chain fatty acid import into cell) [mutant phenotype: PMID 14534295]

8. long-chain fatty acid import into cell
   input: oleate [PMID 14534295]

9. activity of Fabp1 [mutant phenotype: PMID 14534295]
   is causally upstream of or within step 10 (long-chain fatty acid metabolic process) [mutant phenotype: PMID 14534295]

10. long-chain fatty acid metabolic process
   input: oleate [PMID 14534295]

Gene products: Fabp1

Model: Fabp1 mouse PMID:14534295